Mycinamicin VII (cpd11324) in ModelSEED biochemistry

formula C29H48NO7, charge 1, mass 522.0; SMILES CC[C@H]1OC(=O)/C=C/[C@H](C)[C@@H](O[C@@H]2O[C@H](C)C[C@H]([NH+](C)C)[C@H]2O)[C@@H](C)C[C@@H](C)C(=O)/C=C/C=C/[C@@H]1CO; InChIKey HREUKRQZLNMEFQ-KMWMHNJKSA-O

KEGG C15683; MetaCyc CPD-15932

Formed in:
- NADPH + O2 + H+ + Mycinamicin VIII => H2O + NADP + Mycinamicin VII (rxn42120)
Consumed in:
- dTDP-6-deoxy-D-allose + Mycinamicin VII <=> H+ + dTDP + Mycinamicin VI (rxn48415)